MNXR179853: R_alpha_Pinene_monooxygenase

Reaction: alpha-pinene + O2 = pinocarveol + H2O
Not balanced or not checked.

The same reaction in each source database:
- ModelSEED rxn31510 (R_alpha_Pinene_monooxygenase; R_R06404_c): O2 + 2 H+ + alpha-Pinene = H2O + Pinocarveol
